A compound

## Properties
* Formula: C5H12O13P3R

## Reactions
* ATP + NDP <=> ADP + this compound (R00331, EC 2.7.4.6)
* this compound + AMP <=> NDP + ADP (R00333, EC 2.7.4.10)
* this compound + RNA <=> Diphosphate + RNA (R00444, EC 2.7.7.48, 2.7.7.6)
* this compound + H2O <=> Nucleotide + Diphosphate (R01532, EC 3.6.1.9)
* this compound + H2O <=> NDP + Orthophosphate (R02319, EC 3.6.1.15, 3.6.1.5)
* this compound + Pyruvate <=> NDP + Phosphoenolpyruvate (R02320, EC 2.7.1.40)
* this compound + Deoxycytidine <=> NDP + dCMP (R02321, EC 2.7.1.74)
* this compound + Gentamicin <=> Diphosphate + 2''-Nucleotidylgentamicin (R02432, EC 2.7.7.46)
* this compound + alpha-D-Aldose 1-phosphate <=> Diphosphate + NDP-hexose (R03149, EC 2.7.7.28)
* D-Glucose 1-phosphate + this compound + Amino group donor + Activated methyl group <=> NDP-N-methyl-L-glucosamine + Orthophosphate (R05512)
* this compound + 2 H2O <=> Nucleoside 5'-phosphate + 2 Orthophosphate (R10443, EC 3.6.1.5)
* n Nucleoside triphosphate <=> 5'-Triphospho-[mRNA](n) + (n-1) Diphosphate (R10813, EC 2.7.7.6)
* 1-epi-Valienol 1-phosphate + this compound <=> NDP-1-epi-valienol + Diphosphate (R11237, EC 2.7.7.91)
* 1,7-Diphospho-1-epi-valienol + this compound <=> NDP-1-epi-valienol 7-phosphate + Diphosphate (R11246, EC 2.7.7.91)

Name of this compound: Nucleoside triphosphate
KEGG compound C00201
Also called: NTP; Nucleoside 5'-triphosphate

## Comment
* Generic compound in reaction hierarchy

## Cross-references
* PubChem: 3501
